Organism: Rattus norvegicus
Source: CORUM 5.0

Subunits:
Dlg4
Grin2b

Complex: Dlg4-Grin2b complex